Pentose and glucuronate interconversions in an unnamed organism
Subsystem of hp26695 (BioModels MODEL2404260001), a genome-scale metabolic model of an unnamed organism. It holds 11 reactions and 2 genes.
The model assigns no subsystems; reactions are grouped by the KEGG pathway of their KEGG reaction, so a group may be only a fragment of its pathway.

- D-Glucose 1-phosphate + UTP C9H11N2O15P3 ⇌ Diphosphate + UDPglucose in the cytosol. UTP-glucose-1-phosphate uridylyltransferase (irreversible) (EC 2.7.7.9), encoded by HP0646.
- L-Arabinose ⇌ L-Ribulose in the cytosol. L-arabinose isomerase (EC 5.3.1.4), no gene assigned.
- ATP C10H12N5O13P3 + L-Ribulose → L-Ribulose 5-phosphate + ADP C10H12N5O10P2 + H+ in the cytosol. L-ribulokinase (L-ribulose) (EC 2.7.1.16), no gene assigned.
- L-Ribulose 5-phosphate ⇌ D-Xylulose 5-phosphate in the cytosol. L-ribulose-phosphate 4-epimerase (EC 5.1.3.4), no gene assigned.
- D-Ribulose 5-phosphate ⇌ D-Xylulose 5-phosphate in the cytosol. Ribulose 5-phosphate 3-epimerase (EC 5.1.3.1), encoded by rpe.
- D-Xylose ⇌ D-Xylulose in the cytosol. Xylose isomerase (EC 5.3.1.5), no gene assigned.
- ATP C10H12N5O13P3 + D-Xylulose → ADP C10H12N5O10P2 + H+ + D-Xylulose 5-phosphate in the cytosol. Xylulokinase (EC 2.7.1.17), no gene assigned.
- L-Lyxose → L-Xylulose in the cytosol. Lyxose isomerase (EC 5.3.1.-), no gene assigned.
- ATP C10H12N5O13P3 + L-Xylulose → L-Xylulose 5-phosphate + ADP C10H12N5O10P2 + H+ in the cytosol. L-xylulokinase (EC 2.7.1.53), no gene assigned.
- L-Xylulose 5-phosphate → L-Ribulose 5-phosphate in the cytosol. L-xylulose 5-phosphate 3-epimerase (EC 5.-.-.-, 5.1.3.1, 5.1.3.22), no gene assigned.
- ATP C10H12N5O13P3 + D-Ribulose → ADP C10H12N5O10P2 + H+ + D-Ribulose 5-phosphate in the cytosol. D-ribulokinase (D-ribulose) (EC 2.7.1.16, 2.7.1.47), no gene assigned.